Left side:
- myricetin [myricetin(1−)]: CHEBI:58395; formula C15H9O8, charge -1; SMILES O=c1c([O-])c(-c2cc(O)c(O)c(O)c2)oc2cc(O)cc(O)c12
- S-adenosyl-L-methionine [S-adenosyl-L-methionine zwitterion]: CHEBI:59789; formula C15H23N6O5S, charge 1; SMILES C[S+](CC[C@H]([NH3+])C(=O)[O-])C[C@H]1O[C@@H](n2cnc3c(N)ncnc32)[C@H](O)[C@@H]1O
Right side:
- 7-O-methylmyricetin [7-O-methylmyricetin 5-olate]: CHEBI:194065; formula C16H11O8, charge -1; SMILES COc1cc([O-])c2c(=O)c(O)c(-c3cc(O)c(O)c(O)c3)oc2c1
- S-adenosyl-L-homocysteine [S-adenosyl-L-homocysteine zwitterion]: CHEBI:57856; formula C14H20N6O5S, charge 0; SMILES Nc1ncnc2c1ncn2[C@@H]1O[C@H](CSCC[C@H]([NH3+])C(=O)[O-])[C@@H](O)[C@H]1O
- H(+) [hydron]: CHEBI:15378; formula H, charge 1; SMILES [H+]
Reaction SMILES (left to right): O=C1C([O-])=C(C2=CC(O)=C(O)C(O)=C2)OC2=C1C(O)=CC(O)=C2.C[S+](CC[C@H]([NH3+])C(=O)[O-])C[C@H]1O[C@@H](N2C=NC3=C2N=CN=C3N)[C@H](O)[C@@H]1O>>COC1=C/C2=C(C(=O)C(O)=C(C3=CC(O)=C(O)C(O)=C3)O2)/C([O-])=C\1.NC1=NC=NC2=C1N=CN2[C@@H]1O[C@H](CSCC[C@H]([NH3+])C(=O)[O-])[C@@H](O)[C@H]1O.[H+]
Status: approved, chemically balanced.

Enzymes curated in Swiss-Prot (2 proteins, 2 organisms):
- Solanum habrochaites (Wild tomato) (Lycopersicon hirsutum): MOMT2, Myricetin 7/4'-O-methyltransferase 2 (F2YTN5; physiological direction left-to-right; experimental; PMID:21343428)
- Solanum lycopersicum (Tomato) (Lycopersicon esculentum): MOMT2, Myricetin 7/4'-O-methyltransferase 2 (A0A3Q7GYG2; physiological direction left-to-right; by similarity)

Literature: PMID:21343428

These participants make up RHEA:74719: myricetin + S-adenosyl-L-methionine = 7-O-methylmyricetin + S-adenosyl-L-homocysteine + H(+)
Gene Ontology function: GO:0102435 myricetin 7-O-methyltransferase activity
Cross-references: MetaCyc RXN-13910
